SEC24A (Homo sapiens): relations recorded in Comparative Toxicogenomics Database
Gene-to-gene relations here were derived automatically, often by joining two papers through a shared chemical. They need not mean that one gene acts on the other.

SEC24A has its state changed by OGA.
SEC24A is affected by 17beta-hydroxy-5alpha-androstan-3-one [PMID 29581250]; 2,2',4,4'-Tetrabromodiphenyl ether [PMID 19095052, 31675489]; 2,3,7,8-tetrachlorodibenzodioxine [PMID 22298810]; 2-palmitoylglycerol [PMID 37199045]; 3,3',5,5'-tetrabromobisphenol A [PMID 31675489]; 4,4'-sulfonyldiphenol [PMID 34186270]; Aflatoxin B2 alpha [PMID 30157460]; Gold [PMID 25523186]; N(alpha)-methyl-L-tryptophan [PMID 31054353]; Zinc deficiency [PMID 18593933]; aflatoxin B1 [PMID 22100608, 27153756, 30157460]; aristolochic acid A [PMID 33212167]; benzo[a]pyrene diol epoxide I [PMID 19150397, 20018196, 26238291]; benzo[e]pyrene [PMID 30157460]; bisphenol A [PMID 29275510]; carbamazepine [PMID 25979313]; cisplatin [PMID 27392435, 27594783]; crocidolite asbestos [PMID 18687144]; cyclosporin A [PMID 20106945]; enzyme inhibitor [PMID 23301498]; ethyl methanesulfonate [PMID 23649840]; ivermectin [PMID 32959892]; methapyrilene [PMID 30157460]; methyl methanesulfonate [PMID 23649840]; ozone [PMID 35430440].
SEC24A is affected by paracetamol [PMID 21420995]; perfluorooctanoic acid [PMID 26879310]; sodium arsenite [PMID 30528433]; trichostatin A [PMID 24935251]; valproic acid [PMID 25979313, 37505509].